# TOMM70
Organism: Homo sapiens
Identifier: O94826
Protein name: Mitochondrial import receptor subunit TOM70

Regulation collected from pathway and interaction resources:
- PRKN (E3 ubiquitin-protein ligase parkin) activates TOMM70 [HINT, KEGG-MEDICUS, Lit-BM-17; PMID 24149440, 25591737, 30629163, 23068103, 23503661, 24244333]
- MYC (Myc proto-oncogene protein) activates TOMM70 [SPIKE; PMID 17093053]
- AR (Androgen receptor) regulates transcription of TOMM70 [HTRIdb; PMID 20610535]
- GABPA (GA-binding protein alpha chain) induces transcription of TOMM70 [DoRothEA-A, HTRI, HTRIdb, TRRUST, DoRothEA confidence A; PMID 17167546]

Intercellular roles and location: intracellular, transmembrane, transmembrane predicted